DDT
Macoma nasuta, Comparative Toxicogenomics Database, MeSH D003634

DDT results in increased expression of protein:
- HSP70 (PMID 15178048)
